WDFY2 (WD repeat and FYVE domain containing 2)
Signalling relations curated in SPIKE. Organism: Homo sapiens.

Upstream: MYC inhibits (-) WDFY2 by transcription regulation. MYC putative target genes [Zeller 2006, PMID 17093053]